PPARG (Homo sapiens): relations recorded in PhosphoSitePlus

PPARG has its phosphorylation controlled by ABL1 [PMID 25368164]; CDK5 [PMID 20651683, 21892191, 26670611, 26740599, 27687725, 35450368 and 4 more]; CDK9 [PMID 9030579, 9099735, 11733495, 15507114, 16574647, 17101779 and 11 more]; EGFR [PMID 26718225]; MAPK1 [PMID 9030579, 9099735, 11733495, 15507114, 16574647, 17101779 and 11 more]; MAPK8 [PMID 9030579, 9099735, 11733495, 15507114, 16574647, 17101779 and 11 more]; PRKCA [PMID 36329235].
PPARG has its state changed by ABL1 [PMID 17030193, 25368164].